Uncharacterized oxidoreductase YcjS (ycjS, b1315, UniProt P77503)

Organism: Escherichia coli K-12 MG1655
EC: 1.1.1.-
General function: oxidoreductase activity

Gene Ontology
Function: oxidoreductase activity